MNXR145375: L amino acid ligase Ser Tyr

Reaction: ATP (MNXM3) + L-serine (MNXM737787) + L-tyrosine (MNXM76) = ADP (MNXM40333) + Ser Tyr (MNXM732581) + phosphate (MNXM9)
Not balanced or not checked.

The same reaction in each source database:
- BiGG LAAL31 (L amino acid ligase Ser Tyr): ADP C10H12N5O10P2 + H+ + Phosphate + Ser Tyr C12H16N2O5 = ATP C10H12N5O13P3 + L-Serine + L-Tyrosine
